Reaction: H2O + Ala-Tyr <-> Alanine + Tyrosine (SABIO-RK)

Lactococcus lactis subsp. cremoris: Dipeptidases (EC 3.4.13), pepV (Q84BV1). Source: Characterization and kinetic analysis of enzyme-substrate recognition by three recombinant lactococcal PepVs (PMID 16962986).
  - H2O + Ala-Tyr => Tyrosine + Alanine; rate law Michaelis-Menten; recombinant; pH 7.5, 37 °C; Km(Ala-Tyr) 0.00161 ± 0.00025 M, kcat 922 ± 65 s^-1, kcat/Km(Ala-Tyr) 5.72e+05 M^-1 s^-1
Lactococcus lactis subsp. hordniae: Dipeptidases (EC 3.4.13), pepV (Q84BU9). Source: Characterization and kinetic analysis of enzyme-substrate recognition by three recombinant lactococcal PepVs (PMID 16962986).
  - Ala-Tyr + H2O => Tyrosine + Alanine; rate law Michaelis-Menten; recombinant; pH 7.5, 37 °C; kcat/Km(Ala-Tyr) 6.51e+05 M^-1 s^-1, kcat 717 ± 59 s^-1, Km(Ala-Tyr) 0.0011 ± 0.00023 M
Lactococcus lactis subsp. lactis bv. Diacetylactis: Dipeptidases (EC 3.4.13), pepV (Q83U23). Source: Characterization and kinetic analysis of enzyme-substrate recognition by three recombinant lactococcal PepVs (PMID 16962986).
  - Ala-Tyr + H2O => Tyrosine + Alanine; rate law Michaelis-Menten; recombinant; pH 7.5, 37 °C; Km(Ala-Tyr) 0.00154 ± 0.0002 M, kcat 889 ± 52 s^-1, kcat/Km(Ala-Tyr) 5.79e+05 M^-1 s^-1